MNXR175413: RDRP

Reaction: diphosphate (MNXM11) = Nucleoside-Triphosphates (MNXM588204)
Not balanced or not checked.
Compounds:
- diphosphate (MNXM11; chebi:33019), HO7P2, charge -3, SMILES [H]OP(=O)([O-])OP(=O)([O-])[O-]
- Nucleoside-Triphosphates (MNXM588204; seedM:cpd27687), C5H8O12P3*2, charge -3, SMILES [*][C@@H]1[C@H](O)[C@@H](COP(=O)([O-])OP(=O)([O-])OP(=O)([O-])O)O[C@H]1[*]
EC numbers: 2.7.7.48 (RNA-directed RNA polymerase); 2.7.7.6 (DNA-directed RNA polymerase)

The same reaction in each source database:
- ModelSEED rxn19633 (RDRP; 3D polymerase; DNA-directed RNA polymerase; PB1 proteins; PB2 proteins; Q-beta; RNA nucleotidyltransferase (DNA-directed); RNA nucleotidyltransferase (RNA-directed); RNA polymerase I; RNA polymerase II; RNA polymerase III; RNA replicase; RNA synthetase; RNA transcriptase; RNA-DIRECTED-RNA-POLYMERASE-RXN.c; RNA-dependent RNA polymerase; RNA-dependent RNA replicase; RNA-dependent ribonucleate nucleotidyltransferase; RNA-directed RNA polymerase; nucleoside-triphosphate:RNA nucleotidyltransferase (RNA-directed); phage f2 replicase; polymerase L; replicase; ribonucleic acid replicase; ribonucleic acid-dependent ribonucleate nucleotidyltransferase; ribonucleic acid-dependent ribonucleic acid polymerase; ribonucleic replicase; ribonucleic synthetase; transcriptase): Nucleoside-Triphosphates = PPi
- ModelSEED rxn27834 (RNA polymerase III; 3D polymerase; DNA-DIRECTED-RNA-POLYMERASE-RXN.d; DNA-directed RNA polymerase; PB1 proteins; PB2 proteins; Q-beta; RDRP; RNA nucleotidyltransferase (DNA-directed); RNA nucleotidyltransferase (RNA-directed); RNA polymerase I; RNA polymerase II; RNA replicase; RNA synthetase; RNA transcriptase; RNA-dependent RNA polymerase; RNA-dependent RNA replicase; RNA-dependent ribonucleate nucleotidyltransferase; RNA-directed RNA polymerase; nucleoside-triphosphate:RNA nucleotidyltransferase (RNA-directed); phage f2 replicase; polymerase L; replicase; ribonucleic acid replicase; ribonucleic acid-dependent ribonucleate nucleotidyltransferase; ribonucleic acid-dependent ribonucleic acid polymerase; ribonucleic replicase; ribonucleic synthetase; transcriptase): Nucleoside-Triphosphates = PPi
- ModelSEED rxn27835 (DNA-DIRECTED-RNA-POLYMERASE-RXN.n; 3D polymerase; DNA-directed RNA polymerase; PB1 proteins; PB2 proteins; Q-beta; RDRP; RNA nucleotidyltransferase (DNA-directed); RNA nucleotidyltransferase (RNA-directed); RNA polymerase I; RNA polymerase II; RNA polymerase III; RNA replicase; RNA synthetase; RNA transcriptase; RNA-dependent RNA polymerase; RNA-dependent RNA replicase; RNA-dependent ribonucleate nucleotidyltransferase; RNA-directed RNA polymerase; nucleoside-triphosphate:RNA nucleotidyltransferase (RNA-directed); phage f2 replicase; polymerase L; replicase; ribonucleic acid replicase; ribonucleic acid-dependent ribonucleate nucleotidyltransferase; ribonucleic acid-dependent ribonucleic acid polymerase; ribonucleic replicase; ribonucleic synthetase; transcriptase): Nucleoside-Triphosphates = PPi
- ModelSEED rxn38089 (DNA-DIRECTED-RNA-POLYMERASE-RXN.e; 3D polymerase; DNA-directed RNA polymerase; PB1 proteins; PB2 proteins; Q-beta; RDRP; RNA nucleotidyltransferase (DNA-directed); RNA nucleotidyltransferase (RNA-directed); RNA polymerase I; RNA polymerase II; RNA polymerase III; RNA replicase; RNA synthetase; RNA transcriptase; RNA-dependent RNA polymerase; RNA-dependent RNA replicase; RNA-dependent ribonucleate nucleotidyltransferase; RNA-directed RNA polymerase; nucleoside-triphosphate:RNA nucleotidyltransferase (RNA-directed); phage f2 replicase; polymerase L; replicase; ribonucleic acid replicase; ribonucleic acid-dependent ribonucleate nucleotidyltransferase; ribonucleic acid-dependent ribonucleic acid polymerase; ribonucleic replicase; ribonucleic synthetase; transcriptase): Nucleoside-Triphosphates = PPi
